maltopentaose
Mus musculus, Comparative Toxicogenomics Database, MeSH C019193

Effects on cell and tissue processes:
- [furan affects xenobiotic metabolic process] which results in decreased abundance of maltopentaose, in Liver (PMID 32251705)
- rhodioloside inhibits the reaction [[furan affects xenobiotic metabolic process] which results in decreased abundance of maltopentaose], in Liver (PMID 32251705)
